Enzyme class EC 3.4.13.-: Hydrolases > Acting on peptide bonds (peptidases) > Dipeptidases

Members:

- EC 3.4.13.1: Transferred entry: 3.4.13.18 (cytosol non-specific dipeptidase) and 3.4.13.19 (membrane dipeptidase)
- EC 3.4.13.2: Transferred entry: 3.4.13.18 (cytosol non-specific dipeptidase) and 3.4.13.19 (membrane dipeptidase)
- EC 3.4.13.3: Transferred entry: 3.4.13.18 (cytosol non-specific dipeptidase) and 3.4.13.20 (beta-Ala-His dipeptidase)
- EC 3.4.13.4: Xaa-Arg dipeptidase. (1) beta-alanyl-L-lysine + H2O = beta-alanine + L-lysine. (2) beta-alanyl-L-ornithine + H2O = beta-alanine + L-ornithine. (3) beta-alanyl-L-arginine + H2O = beta-alanine + L-arginine. (4) N(2)-(4-aminobutanoyl)-L-lysine + H2O = 4-aminobutanoate + L-lysine. (5) N(2)-(4-aminobutanoyl)-L-ornithine + H2O = 4-aminobutanoate + L-ornithine. (6) N(2)-(4-aminobutanoyl)-L-arginine + H2O = 4-aminobutanoate + L-arginine
- EC 3.4.13.5: Xaa-methyl-His dipeptidase. Hydrolysis of anserine (beta-alanyl-|-N(pi)-methyl-L-histidine), carnosine, homocarnosine, glycyl-|-leucine and other dipeptides with broad specificity
- EC 3.4.13.6: Transferred entry: 3.4.11.2 (membrane alanyl aminopeptidase)
- EC 3.4.13.7: Glu-Glu dipeptidase. Hydrolysis of the Glu-|-Glu dipeptide
- EC 3.4.13.8: Transferred entry: 3.4.13.18 (cytosol non-specific dipeptidase) and 3.4.13.19 (membrane dipeptidase)
- EC 3.4.13.9: Xaa-Pro dipeptidase. Xaa-L-Pro dipeptide + H2O = an L-alpha-amino acid + L-proline
- EC 3.4.13.10: Transferred entry: 3.4.19.5 (beta-aspartyl-peptidase)
- EC 3.4.13.11: Transferred entry: 3.4.13.18 (cytosol non-specific dipeptidase) and 3.4.13.19 (membrane dipeptidase)
- EC 3.4.13.12: Met-Xaa dipeptidase. Hydrolysis of Met-|-Xaa dipeptides
- EC 3.4.13.13: Transferred entry: 3.4.13.18 (cytosol non-specific dipeptidase) and 3.4.13.20 (beta-Ala-His dipeptidase)
- EC 3.4.13.14: Deleted entry
- EC 3.4.13.15: Transferred entry: 3.4.13.18 (cytosol non-specific dipeptidase) and 3.4.13.19 (membrane dipeptidase)
- EC 3.4.13.16: Deleted entry
- EC 3.4.13.17: non-stereospecific dipeptidase. Hydrolysis of dipeptides containing either D- or L-amino acids or both
- EC 3.4.13.18: cytosol non-specific dipeptidase. Hydrolysis of dipeptides, preferentially hydrophobic dipeptides including prolyl amino acids
- EC 3.4.13.19: membrane dipeptidase. an L-aminoacyl-L-amino acid + H2O = 2 an L-alpha-amino acid
- EC 3.4.13.20: beta-Ala-His dipeptidase. Preferential hydrolysis of the beta-Ala-|-His dipeptide (carnosine), and also anserine, Xaa-|-His dipeptides and other dipeptides including homocarnosine
- EC 3.4.13.21: dipeptidase E. Dipeptidase E catalyzes the hydrolysis of dipeptides Asp-|-Xaa. It does not act on peptides with N-terminal Glu, Asn or Gln, nor does it cleave isoaspartyl peptides
- EC 3.4.13.22: D-Ala-D-Ala dipeptidase. D-alanyl-D-alanine + H2O = 2 D-alanine
- EC 3.4.13.23: cysteinylglycine-S-conjugate dipeptidase. an S-substituted L-cysteinylglycine + H2O = an S-substituted L-cysteine + glycine
